Pathway: urea cycle
Organism: Neurospora crassa (strain ATCC 24698 / 74-OR23-1A / CBS 708.71 / DSM 1257 / FGSC 987)

Class: Nitrogen metabolism

Sub-pathway: L-ornithine and urea from L-arginine
Step 1 of 1: Arginase, gene aga-1, UniProt P33280, EC 3.5.3.1
  L-arginine + H2O = urea + L-ornithine [RHEA:20569]
  Cofactors: Mn(2+)
  Regulation: Allosterically activated by L-arginine.
  Location: Cytoplasm
  Evidence for the pathway: by similarity
